Curated chemical-gene interactions, Comparative Toxicogenomics Database (part 1 of 3)
Organism: Rattus norvegicus

The compound results in decreased expression of protein:
- Nos2, Nos3, Rela (PMID 16140881)

The compound results in decreased expression of mRNA:
- Nos2, Nos3 (PMID 16140881)

Interactions in context:
- AGT protein results in increased abundance of the compound (PMID 19109942)
- Hydralazine affects the reaction [AGT protein results in increased abundance of the compound] (PMID 19109942)
- Losartan inhibits the reaction [AGT protein results in increased abundance of the compound] (PMID 19109942)
- [CGP 42112A binds to and results in increased activity of AGTR2 protein] which results in increased abundance of and results in increased secretion of the compound (PMID 16003179)
- [bisphenol A results in decreased expression of APOB mRNA] which affects the abundance of the compound (PMID 23399309)
- Wortmannin inhibits the reaction [[bisphenol A results in decreased expression of APOB mRNA] which results in decreased abundance of the compound] (PMID 23399309)
- [Gemfibrozil results in decreased expression of APOC2 protein] which results in decreased abundance of the compound (PMID 8847480)
- [Fibric Acids results in decreased expression of APOC3] which results in decreased abundance of the compound (PMID 8847480)
- ATP7B gene mutant form results in increased abundance of the compound (PMID 17303181)
- the compound promotes the reaction [Lipopolysaccharides results in increased expression of CSF3 mRNA] (PMID 18710323)
- [[[pirinixic acid binds to and results in increased activity of PPARA protein] which results in decreased localization of and results in decreased activity of SREBF1 protein] which results in decreased expression of FASN mRNA] which results in decreased abundance of the compound (PMID 19248225)
- [[[Troglitazone binds to and results in increased activity of PPARG protein] which results in decreased localization of and results in decreased activity of SREBF1 protein] which results in decreased expression of FASN mRNA] which results in decreased abundance of the compound (PMID 19248225)
- GPAM protein affects the reaction [[Palmitates co-treated with T0901317] results in increased abundance of the compound] (PMID 21209018)
- GPAM protein affects the reaction [Palmitates results in increased abundance of the compound] (PMID 21209018)
- IGF2R protein alternative form results in increased abundance of the compound (PMID 35993117)
- [IGF2R protein alternative form results in increased susceptibility to Streptozocin] which results in increased abundance of the compound (PMID 35993117)
- Streptozocin promotes the reaction [IGF2R protein alternative form results in increased abundance of the compound] (PMID 35993117)
- the compound promotes the reaction [Lipopolysaccharides results in increased expression of IL1B mRNA] (PMID 18710323)
- the compound promotes the reaction [Lipopolysaccharides results in increased expression of IL6 mRNA] (PMID 18710323)
- the compound promotes the reaction [Lipopolysaccharides results in increased secretion of IL6 protein] (PMID 18710323)
- LEP protein results in decreased abundance of the compound (PMID 12372423)
- [Bezafibrate results in increased activity of LPL protein] which results in decreased abundance of the compound (PMID 9006809)
- [Gemfibrozil results in increased activity of LPL protein] which results in decreased abundance of the compound (PMID 9006809)
- 3-(4-methylphenylsulfonyl)-2-propenenitrile inhibits the reaction [the compound promotes the reaction [Lipopolysaccharides results in increased expression of NOS2 protein]] (PMID 18710323)
- Acetylcysteine inhibits the reaction [the compound results in decreased expression of NOS2 mRNA] (PMID 16140881)
- Acetylcysteine inhibits the reaction [the compound results in decreased expression of NOS2 protein] (PMID 16140881)
- the compound promotes the reaction [Lipopolysaccharides results in increased expression of NOS2 mRNA] (PMID 18710323)
- Acetylcysteine inhibits the reaction [the compound results in decreased expression of NOS3 mRNA] (PMID 16140881)
- Acetylcysteine inhibits the reaction [the compound results in decreased expression of NOS3 protein] (PMID 16140881)
- PLIN2 protein results in decreased hydrolysis of the compound (PMID 19304987)
- [PLIN2 protein results in decreased hydrolysis of the compound] which results in decreased activity of PPARA protein (PMID 19304987)
- PNPLA2 protein results in increased hydrolysis of the compound (PMID 19304987)
- [PNPLA2 protein results in increased hydrolysis of the compound] which results in increased activity of PPARA protein (PMID 19304987)
- [Fibric Acids binds to and results in increased activity of PPARA protein] which results in decreased abundance of the compound (PMID 19248225)
- [pirinixic acid binds to and results in increased activity of PPARA protein] inhibits the reaction [Dietary Fats results in increased abundance of the compound] (PMID 19403437)
- [pirinixic acid results in increased activity of PPARA protein] which results in increased abundance of the compound (PMID 19439812)
- [Pioglitazone binds to and results in increased activity of PPARG protein] promotes the reaction [Dietary Fats results in increased abundance of the compound] (PMID 19403437)
- [Pioglitazone results in increased activity of PPARG protein] which results in decreased abundance of the compound (PMID 19439812)
- [Thiazolidinediones binds to and results in increased activity of PPARG protein] which results in decreased abundance of the compound (PMID 19248225)
- the compound promotes the reaction [Lipopolysaccharides results in increased activity of RELA protein] (PMID 18710323)
- SREBF1 protein affects the reaction [Palmitates results in increased abundance of the compound] (PMID 21209018)
- the compound inhibits the reaction [TNF protein affects the abundance of Nitrites] (PMID 16140881)
- the compound promotes the reaction [Lipopolysaccharides results in increased expression of TNF mRNA] (PMID 18710323)
- the compound promotes the reaction [Lipopolysaccharides results in increased secretion of TNF protein] (PMID 18710323)

Effects on cell and tissue processes:
- [Ozone results in increased cellular lipid metabolic process] which results in increased abundance of the compound, in Serum (PMID 35737395)
- Silybin inhibits the reaction [[Zidovudine affects lipid biosynthetic process] which results in increased abundance of the compound], in Serum (PMID 25586000)
- [Sodium Glutamate affects lipid biosynthetic process] which results in increased abundance of the compound, in Serum (PMID 34560825)
- [Zidovudine affects lipid biosynthetic process] which results in increased abundance of the compound, in Serum (PMID 25586000)
- [Ethanol affects lipid catabolic process] which results in increased abundance of the compound, in Serum (PMID 33645892)
- Ethanol promotes the reaction [[Tramadol affects lipid catabolic process] which results in increased abundance of the compound], in Serum (PMID 33645892)
- Tramadol promotes the reaction [[Ethanol affects lipid catabolic process] which results in increased abundance of the compound], in Serum (PMID 33645892)
- [4-(1-(4-tert-butylphenyl)-2-oxo-4-pyrrolidinyl)methoxybenzoic acid results in increased lipid homeostasis] which results in decreased abundance of the compound, in Plasma (PMID 12809954)
- [4-(2-(2-chloro-4-((5-cyclopropyl-3-(2,6-dichlorophenyl)-4-isoxazolyl)methoxy)phenyl)cyclopropyl)benzoic acid results in increased lipid homeostasis] which results in decreased abundance of the compound, in Plasma (PMID 22918042)
- Acetylcysteine inhibits the reaction [[Dimethoate results in decreased lipid homeostasis] which results in increased abundance of the compound], in Plasma (PMID 26769589)
- Allopurinol inhibits the reaction [[Fructose results in decreased lipid homeostasis] which results in increased abundance of the compound], in Serum (PMID 24491314)
- Allopurinol inhibits the reaction [[Streptozocin results in decreased lipid homeostasis] which results in increased abundance of the compound], in Liver (PMID 23647015)
- [Arsenic results in decreased lipid homeostasis] which results in increased abundance of the compound, in Mitochondria, Liver (PMID 24295472)
- Ascorbic Acid inhibits the reaction [[Arsenic results in decreased lipid homeostasis] which results in increased abundance of the compound], in Mitochondria, Liver (PMID 24295472)
- Atorvastatin inhibits the reaction [[[Cholesterol co-treated with Cholic Acid] results in decreased lipid homeostasis] which results in increased abundance of the compound], in Liver (PMID 30273964)
- [Atorvastatin results in increased lipid homeostasis] which results in decreased abundance of the compound, in Plasma (PMID 26616219)
- [[Cholesterol co-treated with Cholic Acid] results in decreased lipid homeostasis] which results in increased abundance of the compound, in Liver (PMID 30273964)
- [[Cholesterol co-treated with Ergosterol] results in decreased lipid homeostasis] which results in increased abundance of the compound, in Serum (PMID 25833014)
- [Cholesterol, Dietary results in decreased lipid homeostasis] which results in increased abundance of the compound, in Plasma (PMID 15670042)
- diallyl trisulfide inhibits the reaction [[Arsenic results in decreased lipid homeostasis] which results in increased abundance of the compound], in Mitochondria, Liver (PMID 24295472)
- [Dietary Fats results in decreased lipid homeostasis] which results in increased abundance of the compound, in Blood (PMID 24450870)
- [Dimethoate results in decreased lipid homeostasis] which results in increased abundance of the compound, in Plasma (PMID 26769589)
- [Fenofibrate co-treated with Resveratrol] inhibits the reaction [[Fructose results in decreased lipid homeostasis] which results in increased abundance of the compound], in Liver (PMID 26973390)
- Fenofibrate inhibits the reaction [[Fructose results in decreased lipid homeostasis] which results in increased abundance of the compound], in Liver (PMID 26973390)
- Fenofibrate inhibits the reaction [[Fructose results in decreased lipid homeostasis] which results in increased abundance of the compound], in Serum (PMID 26973390)
- [Fructose results in decreased lipid homeostasis] which results in increased abundance of the compound, in Liver (PMID 26973390)
- [Fructose results in decreased lipid homeostasis] which results in increased abundance of the compound, in Serum (PMID 24491314, 26973390)
- [PQQ Cofactor results in increased lipid homeostasis] which results in decreased abundance of the compound, in Liver (PMID 25843018)
- [PQQ Cofactor results in increased lipid homeostasis] which results in decreased abundance of the compound, in Plasma (PMID 25843018)
- Proanthocyanidins inhibits the reaction [[[Cholesterol co-treated with Cholic Acid] results in decreased lipid homeostasis] which results in increased abundance of the compound], in Liver (PMID 30273964)
- Quercetin inhibits the reaction [[Fructose results in decreased lipid homeostasis] which results in increased abundance of the compound], in Serum (PMID 24491314)
- Quercetin inhibits the reaction [[Streptozocin results in decreased lipid homeostasis] which results in increased abundance of the compound], in Serum (PMID 23647015)
- Quercetin inhibits the reaction [[Streptozocin results in decreased lipid homeostasis] which results in increased abundance of the compound], in Liver (PMID 23647015)
- [Quercetin results in increased lipid homeostasis] which results in decreased abundance of the compound, in Serum (PMID 18551111)
- Resveratrol inhibits the reaction [[[Cholesterol co-treated with Ergosterol] results in decreased lipid homeostasis] which results in increased abundance of the compound], in Serum (PMID 25833014)
- Resveratrol inhibits the reaction [[Fructose results in decreased lipid homeostasis] which results in increased abundance of the compound], in Liver (PMID 26973390)
- [Streptozocin results in decreased lipid homeostasis] which results in increased abundance of the compound, in Serum (PMID 23647015)
- [Streptozocin results in decreased lipid homeostasis] which results in increased abundance of the compound, in Liver (PMID 23647015)
- [Tobacco Smoke Pollution affects lipid homeostasis] which results in decreased abundance of the compound, in Serum (PMID 29545142)
- [Tobacco Smoke Pollution affects lipid homeostasis] which results in increased abundance of the compound, in Liver (PMID 29545142)
- [1,2-bis(2,4,6-tribromophenoxy)ethane affects lipid metabolic process] which affects the abundance of the compound, in Serum (PMID 38969211)
- [bis(2-ethylhexyl) 2,3,4,5-tetrabromophthalate affects lipid metabolic process] which affects the abundance of the compound, in Serum (PMID 38969211)
- [bisphenol A affects lipid metabolic process] which results in increased abundance of the compound, in Liver (PMID 36597173)
- [Cadmium affects lipid metabolic process] which results in increased abundance of the compound, in Serum (PMID 34237468)
- [[Cadmium Chloride results in increased abundance of Cadmium] which affects lipid metabolic process] which results in increased abundance of the compound, in Serum (PMID 38712533)
- Cadmium promotes the reaction [[Dietary Fats affects lipid metabolic process] which results in increased abundance of the compound], in Liver (PMID 39142430)
- [Carnitine affects lipid metabolic process] which results in decreased abundance of the compound, in Serum (PMID 25669660)
- [Carnitine affects lipid metabolic process] which results in decreased abundance of the compound, in Liver (PMID 25669660)
- [Carnitine affects lipid metabolic process] which results in decreased abundance of the compound, in Kidney (PMID 25669660)
- [[Cholesterol, Dietary co-treated with Cholic Acid] affects lipid metabolic process] which results in increased abundance of the compound, in Plasma (PMID 33845646)
- cyanidin-3-O-beta-glucopyranoside inhibits the reaction [[bisphenol A affects lipid metabolic process] which results in increased abundance of the compound], in Liver (PMID 36597173)
- [daidzein affects lipid metabolic process] which results in increased abundance of the compound, in Plasma (PMID 39954026)
- [Dietary Fats affects lipid metabolic process] which results in increased abundance of the compound, in Serum (PMID 39142430)
- [Dietary Fats affects lipid metabolic process] which results in increased abundance of the compound, in Liver (PMID 39142430)
- Gallic Acid inhibits the reaction [[Cadmium affects lipid metabolic process] which results in increased abundance of the compound], in Serum (PMID 34237468)
- [Genistein affects lipid metabolic process] which results in increased abundance of the compound, in Plasma (PMID 39954026)
- zingerone inhibits the reaction [[[Cholesterol, Dietary co-treated with Cholic Acid] affects lipid metabolic process] which results in increased abundance of the compound], in Plasma (PMID 33845646)
- nonachlor promotes the reaction [[Oleic Acid results in increased negative regulation of triglyceride transport] which results in increased secretion of the compound], in Liver, Hepatocytes, Cells, Cultured (PMID 29964320)
- [Oleic Acid results in increased negative regulation of triglyceride transport] which results in increased secretion of the compound, in Liver, Hepatocytes, Cells, Cultured (PMID 29964320)
- [chiglitazar affects regulation of lipid metabolic process] which affects the abundance of the compound, in Plasma (PMID 16751799)
- [chiglitazar affects regulation of lipid metabolic process] which results in decreased abundance of the compound, in Liver (PMID 16751799)
- [Dietary Fats affects regulation of lipid metabolic process] which results in increased abundance of the compound, in Serum (PMID 33262480)
- [[Dietary Sucrose co-treated with lard] affects regulation of lipid metabolic process] which results in increased abundance of the compound, in Serum (PMID 32581811)
- nuciferine inhibits the reaction [[Dietary Fats affects regulation of lipid metabolic process] which results in increased abundance of the compound], in Serum (PMID 33262480)
- nuciferine inhibits the reaction [[[Dietary Sucrose co-treated with lard] affects regulation of lipid metabolic process] which results in increased abundance of the compound], in Serum (PMID 32581811)
- Simvastatin inhibits the reaction [[Dietary Fats affects regulation of lipid metabolic process] which results in increased abundance of the compound], in Serum (PMID 33262480)
- [Vitamin E affects regulation of metabolic process] which results in increased abundance of the compound, in Serum (PMID 28923436)
- [[ammonium 2,3,3,3-tetrafluoro-2-(heptafluoropropoxy)-propanoate affects regulation of triglyceride metabolic process] which affects triglyceride homeostasis] which affects the abundance of the compound, in Serum (PMID 33126064)
- [Carbon Tetrachloride affects regulation of triglyceride metabolic process] which results in increased abundance of the compound, in Serum (PMID 31918260)
- [[Dietary Fats co-treated with Fructose] affects regulation of triglyceride metabolic process] which results in increased abundance of the compound, in Serum (PMID 32547146)
- [[Dietary Fats co-treated with Fructose] affects regulation of triglyceride metabolic process] which results in increased abundance of the compound, in Liver (PMID 32547146)
- [[Dust results in increased abundance of Organophosphorus Compounds] which affects regulation of triglyceride metabolic process] which results in increased secretion of the compound, in Serum (PMID 39658253)
- Glycyrrhizic Acid inhibits the reaction [[Carbon Tetrachloride affects regulation of triglyceride metabolic process] which results in increased abundance of the compound], in Serum (PMID 31918260)
- [inotodiol affects regulation of triglyceride metabolic process] which results in decreased abundance of the compound, in Plasma (PMID 29331760)
- kukoamine B inhibits the reaction [[[Dietary Fats co-treated with Fructose] affects regulation of triglyceride metabolic process] which results in increased abundance of the compound], in Serum (PMID 32547146)
- kukoamine B inhibits the reaction [[[Dietary Fats co-treated with Fructose] affects regulation of triglyceride metabolic process] which results in increased abundance of the compound], in Liver (PMID 32547146)
- Silybin inhibits the reaction [[Carbon Tetrachloride affects regulation of triglyceride metabolic process] which results in increased abundance of the compound], in Serum (PMID 31918260)
- argan oil inhibits the reaction [[Glucose affects triglyceride biosynthetic process] which results in increased abundance of the compound], in Plasma (PMID 29165388)
- [[barium chloride results in increased abundance of Barium] which affects triglyceride biosynthetic process] which results in increased abundance of the compound, in Plasma (PMID 31407482)
- Corn Oil inhibits the reaction [[Glucose affects triglyceride biosynthetic process] which results in increased abundance of the compound], in Plasma (PMID 29165388)
- [Glucose affects triglyceride biosynthetic process] which results in increased abundance of the compound, in Plasma (PMID 29165388)
- [2,2',4,4'-tetrabromodiphenyl ether results in decreased triglyceride homeostasis] which results in increased abundance of the compound, in Serum (PMID 28300557)
- [[(5'-(4-amino-7,7-dimethyl-2-trifluoromethyl-7H-pyrimido(4,5-b)(1,4)oxazin-6-yl)-2',3'-dihydrospiro(cyclohexane-1,1'-inden)-4-yl)acetic acid co-treated with Corn Oil] results in decreased triglyceride homeostasis] which results in increased abundance of the compound, in Plasma (PMID 34987138)
- acetovanillone inhibits the reaction [[Mitogens results in decreased triglyceride homeostasis] which results in increased abundance of the compound], in Liver (PMID 29760339)
- [Acrylamide results in decreased triglyceride homeostasis] which results in increased abundance of the compound, in Plasma (PMID 29913234)
- [[[Air Pollutants results in increased abundance of Ozone] which co-treated with Dietary Fats] affects triglyceride homeostasis] which results in increased abundance of the compound, in Serum (PMID 36412511)
- alpha-Linolenic Acid inhibits the reaction [[[Cholesterol, Dietary co-treated with NG-Nitroarginine Methyl Ester] results in decreased triglyceride homeostasis] which results in increased abundance of the compound], in Blood (PMID 29423081)
- [Arsenic Trioxide results in decreased triglyceride homeostasis] which results in increased abundance of the compound, in Plasma (PMID 30368975)
- Ascorbic Acid inhibits the reaction [[barium chloride affects triglyceride homeostasis] which results in increased abundance of the compound], in Plasma (PMID 27941167)
- Ascorbic Acid inhibits the reaction [[Fructose results in decreased triglyceride homeostasis] which results in increased abundance of the compound], in Serum (PMID 31005848)
- [barium chloride affects triglyceride homeostasis] which results in increased abundance of the compound, in Plasma (PMID 27941167)
- [bisphenol A affects triglyceride homeostasis] which results in decreased abundance of the compound, in Liver (PMID 33243495)
- [bisphenol A affects triglyceride homeostasis] which results in increased abundance of the compound, in Serum (PMID 33315269, 34505250, 36137816)
- [bisphenol A affects triglyceride homeostasis] which results in increased abundance of the compound, in Liver (PMID 36137816)
- [bisphenol A results in decreased triglyceride homeostasis] which results in increased abundance of the compound, in Serum (PMID 28959593, 32339907)
- [bisphenol A results in decreased triglyceride homeostasis] which results in increased abundance of the compound, in Blood (PMID 30057697)
- boric acid inhibits the reaction [[Acrylamide results in decreased triglyceride homeostasis] which results in increased abundance of the compound], in Plasma (PMID 29913234)
- boric acid inhibits the reaction [[Arsenic Trioxide results in decreased triglyceride homeostasis] which results in increased abundance of the compound], in Plasma (PMID 30368975)
- [Carbofuran results in decreased triglyceride homeostasis] which results in increased abundance of the compound, in Serum (PMID 34264070)
- [Carbon Tetrachloride affects triglyceride homeostasis] which results in increased abundance of the compound, in Serum (PMID 27185181)
- [Carbon Tetrachloride results in decreased triglyceride homeostasis] which results in increased abundance of the compound, in Serum (PMID 27590029)
- [Carbon Tetrachloride results in decreased triglyceride homeostasis] which results in increased abundance of the compound, in Liver (PMID 29129047)
- Carnitine inhibits the reaction [[[Dietary Fats co-treated with Fructose] results in decreased triglyceride homeostasis] which results in increased abundance of the compound], in Blood (PMID 30256492)
- carvacrol inhibits the reaction [[Poloxamer results in decreased triglyceride homeostasis] which results in increased abundance of the compound], in Serum (PMID 29071762)
- carvacrol promotes the reaction [Simvastatin inhibits the reaction [[Poloxamer results in decreased triglyceride homeostasis] which results in increased abundance of the compound]], in Serum (PMID 29071762)
- [[Cholesterol, Dietary co-treated with NG-Nitroarginine Methyl Ester] results in decreased triglyceride homeostasis] which results in increased abundance of the compound, in Blood (PMID 29423081)
- [[cocoa butter co-treated with Cholesterol, Dietary co-treated with Cholates] results in decreased triglyceride homeostasis] which results in increased abundance of the compound, in Liver (PMID 25814186)
- Colforsin inhibits the reaction [[Carbon Tetrachloride results in decreased triglyceride homeostasis] which results in increased abundance of the compound], in Serum (PMID 27590029)
- corilagin inhibits the reaction [[Streptozocin results in decreased triglyceride homeostasis] which results in increased abundance of the compound], in Serum (PMID 30582900)
- [Corn Oil results in decreased triglyceride homeostasis] which results in increased abundance of the compound, in Plasma (PMID 34987138)
- [Dichlorodiphenyl Dichloroethylene results in decreased triglyceride homeostasis] which results in decreased abundance of the compound, in Serum (PMID 31022254)
- [[Dietary Fats co-treated with Ethanol] results in decreased triglyceride homeostasis] which results in increased abundance of the compound, in Serum (PMID 30372842)
- [[Dietary Fats co-treated with Fructose] results in decreased triglyceride homeostasis] which results in increased abundance of the compound, in Blood (PMID 30256492)
- [[Dietary Fats co-treated with Streptozocin co-treated with Carbamazepine] results in decreased triglyceride homeostasis] which results in decreased abundance of the compound, in Blood (PMID 35786680)
- Dietary Fats inhibits the reaction [[Dichlorodiphenyl Dichloroethylene results in decreased triglyceride homeostasis] which results in decreased abundance of the compound], in Serum (PMID 31022254)
- Dietary Fats promotes the reaction [[2,2',4,4'-tetrabromodiphenyl ether results in decreased triglyceride homeostasis] which results in increased abundance of the compound], in Serum (PMID 28300557)
- [Dietary Fats results in decreased triglyceride homeostasis] which results in increased abundance of the compound, in Liver (PMID 27171397, 30643537)
- [Dietary Fats results in decreased triglyceride homeostasis] which results in increased abundance of the compound, in Serum (PMID 27171397, 28300557, 30372842)
- [Dietary Fats results in decreased triglyceride homeostasis] which results in increased abundance of the compound, in Plasma (PMID 27551045, 28946194)
- [Diethylhexyl Phthalate affects triglyceride homeostasis] which results in decreased abundance of the compound, in Serum (PMID 16038268)
- [Doxorubicin results in decreased triglyceride homeostasis] which results in increased abundance of the compound, in Serum (PMID 29474904)
- [Doxorubicin results in decreased triglyceride homeostasis] which results in increased abundance of the compound, in Plasma (PMID 30682439)
- [[efavirenz co-treated with Lamivudine co-treated with Tenofovir] affects triglyceride homeostasis] which results in increased abundance of the compound, in Plasma (PMID 36309141)
- [[efavirenz co-treated with Lamivudine co-treated with Tenofovir] affects triglyceride homeostasis] which results in increased abundance of the compound, in Liver (PMID 36309141)
- esculetin inhibits the reaction [[Carbon Tetrachloride affects triglyceride homeostasis] which results in increased abundance of the compound], in Serum (PMID 27185181)
- esculetin inhibits the reaction [[Dietary Fats results in decreased triglyceride homeostasis] which results in increased abundance of the compound], in Plasma (PMID 28946194)
- esculetin inhibits the reaction [[[Streptozocin co-treated with Dietary Fats] results in decreased triglyceride homeostasis] which results in increased abundance of the compound], in Plasma (PMID 28946194)
- [Ethanol results in decreased triglyceride homeostasis] which results in increased abundance of the compound, in Serum (PMID 30372842)
- [Ethanol results in decreased triglyceride homeostasis] which results in increased abundance of the compound, in Plasma (PMID 27795452)
- [Ethanol results in decreased triglyceride homeostasis] which results in increased abundance of the compound, in Liver (PMID 27795452)
- Fatty Acids, Omega-3 inhibits the reaction [[[Dietary Fats co-treated with Fructose] results in decreased triglyceride homeostasis] which results in increased abundance of the compound], in Blood (PMID 30256492)
- fenugreek seed meal inhibits the reaction [[Thiamethoxam results in decreased triglyceride homeostasis] which results in increased abundance of the compound], in Plasma (PMID 30520268)
- [Fluorocarbons results in decreased triglyceride homeostasis] which results in decreased abundance of the compound, in Testis (PMID 34081457)
- [Fluvastatin results in increased triglyceride homeostasis] which results in decreased abundance of the compound, in Serum (PMID 28951255)

Compound: Triglycerides (MeSH D014280)
